Organism: Homo sapiens

Steps in order:

(1) SLC26A11 imports SO4(2-) and H+ into cytosol
Sodium-independent sulfate anion transporter SLC26A11 transports a sulfate anion (SO4(2-)) together with a proton from extracellular space to the cytosol (Vincourt et al., 2003).
Equation: SO4(2-) [extracellular region] + H+ [extracellular region] → SO4(2-) [cytosol] + H+ [cytosol]
Catalysed by: SLC26A11 [plasma membrane], sulfate transmembrane transporter activity
Where:
  SO4(2-) = sulfate
References, PMID: 12626430
Followed by: step 3

(2) SLC26A1,2 cotransport SO4(2-), anion from extracellular region to cytosol
The SLC26A1 and 2 genes encode proteins that facilitate sulfate (SO4(2-)) uptake into cells. The mechanism by which these transporters work is unclear but may be enhanced by extracellular halides or acidic pH environments, cotransporting one of several possible anions like hydrogen carbonate, oxalate, chloride or nitrate (reviewed in Mount & Romer, 2004; Alper & Sharma 2013). SLC26A1 encodes the sulfate anion transporter 1 (SAT1) (Bissig et al., 1994; Regeer et al., 2003) and is most abundantly expressed in the liver and kidney, with lower levels expressed in many other parts of the body. SLC26A2 is ubiquitously expressed and encodes a sulfate transporter (Diastrophic dysplasia protein, DTD, DTDST) (Hastbacka et al. 1994). This transporter provides sulfate for sulfation of glycosaminoglycan chains in proteoglycans needed for cartilage development. Defects in SLC26A2 are implicated in the pathogenesis of several human chondrodysplasias (reviewed in Rossi & Superti-Furga, 2001).
Equation: SLC26A1,2 cargo [cytosol] + SO4(2-) [extracellular region] → SO4(2-) [cytosol] + SLC26A1,2 cargo [extracellular region]
Catalysed by: SLC26A1,2 [plasma membrane], sulfate transmembrane transporter activity
Where:
  SLC26A1,2 cargo = any of Cl-, HCO3-, oxalate, thiosulfate
  HCO3- = hydrogencarbonate
  SLC26A1,2 = any of SLC26A1, SLC26A2
References, PMID: 12759755, 8300633, 11241838, 12713736, 23506885, 7923357
Follows, from another pathway: Na+-driven Cl-/HCO3- exchanger transport
Followed by: step 3
Leads on, in another pathway, to: Na+-driven Cl-/HCO3- exchanger transport

(3) Activation of inorganic sulfate forms APS
In the first step of PAPS biosynthesis, ATP and sulfate react to form adenylyl sulfate (APS) and pyrophosphate (PPi), catalyzed by the ATP sulfurylase domains of the bifunctional enzymes PAPS synthases 1 and 2 (PAPSS1 and 2). PAPSS2 is essential for the sulfation of glycosaminoglycan chains in proteoglycans, a necessary post translational modification. Defective PAPSS2 results in undersulfation of the glycosaminoglycan chains in proteoglycans which causes spondyloepimetaphyseal dysplasia Pakistani type (SEMD PA; MIM:612847), a bone disease characterized by epiphyseal dysplasia with mild metaphyseal abnormalities. Mutations resulting in SEMD PA include S438*, T48R and R329* (Ahmad et al. 1998, ul Haque et al. 1998, Noordam et al. 2009).
Equation: SO4(2-) + ATP + H+ → APS + PPi
Compartment: cytosol
Catalysed by: PAPSS1,2, sulfate adenylyltransferase (ATP) activity (EC 2.7.7.4)
Where:
  APS = 5'-adenylyl sulfate(2-)
  PAPSS1,2 = any of PAPSS1, PAPSS2
References, PMID: 9576487, 9771708, 9668121
Followed by: step 4
Leads on, in another pathway, to: PPA1 hydrolyzes pyrophosphate to orthophosphate

(4) adenylyl sulfate (APS) + ATP => PAPS + ADP
In the second step of PAPS biosynthesis, adenylyl sulfate (APS) is phosphorylated to 3'-phosphoadenylyl sulfate (PAPS), catalyzed by the APS kinase domains of the bifunctional enzymes PAPS synthases 1 and 2 (PAPSS1 and 2). PAPSS2 is essential for the sulfation of glycosaminoglycan chains of proteoglycans, a necessary post-translational modification. Defective PAPSS2 results in undersulfation of proteoglycans which causes spondyloepimetaphyseal dysplasia Pakistani type (SEMD-PA; MIM:612847), a bone disease characterized by epiphyseal dysplasia with mild metaphyseal abnormalities. Mutations resulting in SEMD-PA include S438*, T48R and R329* (Ahmad et al. 1998, ul Haque et al. 1998, Noordam et al. 2009).
Equation: APS + ATP → ADP + PAPS + H+
Compartment: cytosol
Catalysed by: PAPSS1,2, adenylylsulfate kinase activity (EC 2.7.1.25)
Where:
  PAPS = 3'-phosphonato-5'-adenylyl sulfate(4-)
References, PMID: 9576487, 9771708, 9668121
Followed by: step 5
Leads on, in another pathway, to: SULT1A1 dimer sulfonates PARA to PARA-SO4; taurolithocholate + PAPS => taurolithocholate sulfate + PAP; beta-estradiol + PAPS => beta-estradiol 3-sulfate + PAP; SULT1A3,4 dimers sulfate DA to DAOS; p-nitrophenol + PAPS => p-nitrophenol sulfate + PAP; Phenol can form a sulfate conjugate; N-hydroxy-2-acetylaminofluorene + PAPS => 2-acetylaminofluorene-N-sulfate + PAP; cholesterol + PAPS => cholesterol sulfate + PAP; SULT1A1 dimer sulfonates NHABP; lithocholate + PAPS => lithocholate sulfate + PAP; 3,5,3'-triiodothyronine + PAPS => 3,5,3'-triiodothyronine 4-sulfate + PAP; SULTs transfer (SO4)2- group to 27HCHOL; SULTs transfer (SO4)2- group to PREG; dehydroepiandrosterone (DHEA) + PAPS => DHEA sulfate + PAP; 3,3'-diiodothyronine + PAPS => 3,3'-diiodothyronine 4-sulfate + PAP; estrone + PAPS => estrone 3-sulfate + PAP

(5) SLC35B2,3 exchange cytosolic PAPS with Golgi PAP
The human gene SLC35B2 encodes the adenosine 3'-phospho 5'-phosphosulfate transporter 1 (PAPST1) (Ozeran et al. 1996, Kamiyama et al. 2003). In human tissues, PAPST1 is highly expressed in the placenta and pancreas and present at lower levels in the colon and heart. The human gene SLC35B3 encodes a human PAPS transporter gene that is closely related to PAPST1. Called PAPST2, it is predominantly expressed in the colon (Kamiyama et al. 2006). Both proteins can transport PAPS from the cytosol to the Golgi lumen, simultaneously antiporting PAP back to cytosol. Mutations in SLC35B2 can lead to hypomyelinating leukodystrophy (HLD26, MIM:620269; Guasto et al., 2022).
Equation: PAPS [cytosol] + PAP [Golgi lumen] → PAPS [Golgi lumen] + PAP [cytosol]
Catalysed by: PAPST1,2 [Golgi membrane], 3'-phosphoadenosine 5'-phosphosulfate transmembrane transporter activity
Where:
  PAP = adenosine 3',5'-bismonophosphate(4-)
  PAPST1,2 = any of SLC35B2, SLC35B3
References, PMID: 35325049, 12716889, 16492677, 8619989
Leads on, in another pathway, to: CHST10 sulfates matriglycan chain; CHST1 transfers sulfate to Gal on keratan chain; NDST1-4 can sulfate a glucosamine residue in heparan to form heparan sulfate (HS); HS3ST2-6 sulfate GlcN at C3 in heparan sulfate; CHST14 transfers SO4(2-) to GalNAc in dermatan or DS; TPST1,2 transfer SO4(2-) from PAPS to PODXL2; HS6STs sulfate GlcN at C6 in heparan sulfate/heparin; HS2ST1 trimer sulfates IdoA at C2 in heparan sulfate; CHST11,12,13,9 transfer sulfate to (4-)GalNAc; CHST15 transfers sulfate to (6-)GalNAc-4-sulfate; Dermatan sulfate can be further sulfated on position 2 of iduronate; Sulfation of GlcNAc residues on Keratan-PG forms KSPG; Chondroitin can be sulfated on position 6 of GalNAc by CHST3,7; TPST1,2 transfer SO4(2-) from PAPS to FVIII; HS3ST1 sulfates GlcN at C3 in heparan sulfate; CHST4 transfers SO4(2-) from PAPS to Core 2 mucins

Genes (7): PAPSS1, PAPSS2, SLC26A1, SLC26A11, SLC26A2, SLC35B2, SLC35B3

Pathway: Transport and metabolism of PAPS
Reactome R-HSA-174362; GO: 3'-phosphoadenosine 5'-phosphosulfate metabolic process (GO:0050427)

Parent pathway: Glycosaminoglycan metabolism

PAPS (3'-phosphoadenosine-5'-phosphosulfate), which functions as a sulfate donor in the cell, is synthesized from sulfate and two molecules of ATP in a two-step process (Robbins & Lipmann 1958) catalyzed in vertebrates by the bifunctional 3'-phosphoadenosine 5'-phosphosulfate synthase (PAPSS; Venkatachalam et al. 1998). PAPS synthesis takes place in the cytosol, and it is either consumed there in the sulfonation of a variety of hormones and xenobiotics, or it is transported to the Golgi apparatus and consumed in the synthesis of proteoglycans like chondroitin sulfate. Two isoforms of the human PAPSS are known, mutations in one of which are associated with defects in proteoglycan biosynthesis (Girard et al. 1998, ul Haque et al. 1998).
References, PMID: 9576487, 9668121, 9771708, 13575436